Guanine nucleotide-binding protein G(I)/G(S)/G(O) subunit gamma-12 (gene GNG12, UniProt Q28024, BMDBP02192)

Organism: Bos taurus
Type: enzyme
General function: Involved in signal transducer activity
Specific function: Guanine nucleotide-binding proteins (G proteins) are involved as a modulator or transducer in various transmembrane signaling systems. The beta and gamma chains are required for the GTPase activity, for replacement of GDP by GTP, and for G protein-effector interaction.

Associated metabolites
Guanine